Class: enzyme

Ligands:
- Endogenous: elafin [PI3] (inhibitor, inhibition; human)

Target: chymotrypsin like elastase 2A
Family: S1: Chymotrypsin
Genes: human CELA2A; mouse Cela2a; rat Cela2a